Organism: Homo sapiens

Receptors in cell-cell communication lists:
NPFFR2 (Neuropeptide FF receptor 2): listed by Baccin 2019 (via LIANA), CellChatDB (via LIANA), CellChatDB v2, CellPhoneDB v5, CellTalkDB, Cellinker (via LIANA), ConnectomeDB2025, Guide to Pharmacology (via LIANA), HPMR (via LIANA), LIANA consensus, LRdb, NicheNet v1, NicheNet v2, OmniPath ligrecextra, Pavlicev 2017, Qiao 2014, Ramilowski 2015, connectomeDB2020, iTALK; [this ligand] signalling; secreted signaling; KEGG: hsa04080; Signaling by Neuropeptide precursor; ligand-receptor; secreted ligand; literature supported; stimulation; PMID 11024015, 12421602, 11325787, 10851242, 12609745, 11481330
NPFFR1 (Neuropeptide FF receptor 1): listed by CellChatDB (via LIANA), CellChatDB v2, CellPhoneDB v5, CellTalkDB, Cellinker (via LIANA), ConnectomeDB2025, Guide to Pharmacology (via LIANA), LIANA consensus, LRdb, NicheNet v1, NicheNet v2, OmniPath ligrecextra, Pavlicev 2017, Qiao 2014, Ramilowski 2015, connectomeDB2020, iTALK; [this ligand] signalling; secreted signaling; KEGG: hsa04080; Signaling by Neuropeptide precursor; ligand-receptor; secreted ligand; literature supported; stimulation; PMID 11024015, 12242085, 17011599, 12421602, 11481330
MAS1 (Proto-oncogene Mas): listed by ConnectomeDB2025, NicheNet v1, NicheNet v2; PMID 25068582
ADRA1A (Alpha-1A adrenergic receptor): listed by NicheNet v1; predicted
ADRA1B (Alpha-1B adrenergic receptor): listed by NicheNet v1; predicted
ADRA1D (Alpha-1D adrenergic receptor): listed by NicheNet v1; predicted
AGTR1 (Type-1 angiotensin II receptor): listed by NicheNet v1; predicted
AVPR1A (Vasopressin V1a receptor): listed by NicheNet v1; predicted
AVPR1B (Vasopressin V1b receptor): listed by NicheNet v1; predicted
BDKRB1 (B1 bradykinin receptor): listed by NicheNet v1; predicted
BDKRB2 (B2 bradykinin receptor): listed by NicheNet v1; predicted
CASR (Extracellular calcium-sensing receptor): listed by NicheNet v1; predicted
CCKAR (Cholecystokinin receptor type A): listed by NicheNet v1; predicted
CCKBR (Gastrin/cholecystokinin type B receptor): listed by NicheNet v1; predicted
CHRM1 (Muscarinic acetylcholine receptor M1): listed by NicheNet v1; predicted
CHRM3 (Muscarinic acetylcholine receptor M3): listed by NicheNet v1; predicted
CHRM5 (Muscarinic acetylcholine receptor M5): listed by NicheNet v1; predicted
CYSLTR1 (Cysteinyl leukotriene receptor 1): listed by NicheNet v1; predicted
CYSLTR2 (Cysteinyl leukotriene receptor 2): listed by NicheNet v1; predicted
EDNRA (Endothelin-1 receptor): listed by NicheNet v1; predicted
EDNRB (Endothelin receptor type B): listed by NicheNet v1; predicted
F2R (Proteinase-activated receptor 1): listed by NicheNet v1; predicted
F2RL1 (Proteinase-activated receptor 2): listed by NicheNet v1; predicted
F2RL2 (Proteinase-activated receptor 3): listed by NicheNet v1; predicted
F2RL3 (Proteinase-activated receptor 4): listed by NicheNet v1; predicted
FFAR1 (Free fatty acid receptor 1): listed by NicheNet v1; predicted
FFAR2 (Free fatty acid receptor 2): listed by NicheNet v1; predicted
FFAR3 (Free fatty acid receptor 3): listed by NicheNet v1; predicted
FPR2 (N-formyl peptide receptor 2): listed by NicheNet v1; predicted
GCGR (Glucagon receptor): listed by NicheNet v1; predicted
GHSR (Growth hormone secretagogue receptor type 1): listed by NicheNet v1; predicted
GNRHR (Gonadotropin-releasing hormone receptor): listed by NicheNet v1; predicted
GPR132 (Probable G protein-coupled receptor 132): listed by NicheNet v1; predicted
GPR17 (Uracil nucleotide/cysteinyl leukotriene receptor): listed by NicheNet v1; predicted
GPR4 (G protein-coupled receptor 4): listed by NicheNet v1; predicted
GPR65 (G protein-coupled receptor 65): listed by NicheNet v1; predicted
GPR68 (G protein-coupled receptor 68): listed by NicheNet v1; predicted
GPRC6A (G protein-coupled receptor family C group 6 member A): listed by NicheNet v1; predicted
GRM1 (Metabotropic glutamate receptor 1): listed by NicheNet v1; predicted
GRM5 (Metabotropic glutamate receptor 5): listed by NicheNet v1; predicted
GRPR (Gastrin-releasing peptide receptor): listed by NicheNet v1; predicted
HCRTR1 (Orexin/Hypocretin receptor type 1): listed by NicheNet v1; predicted
HCRTR2 (Orexin receptor type 2): listed by NicheNet v1; predicted
HRH1 (Histamine H1 receptor): listed by NicheNet v1; predicted
HTR2A (5-hydroxytryptamine receptor 2A): listed by NicheNet v1; predicted
HTR2B (5-hydroxytryptamine receptor 2B): listed by NicheNet v1; predicted
HTR2C (5-hydroxytryptamine receptor 2C): listed by NicheNet v1; predicted
KISS1R (KiSS-1 receptor): listed by NicheNet v1; predicted
LPAR1 (Lysophosphatidic acid receptor 1): listed by NicheNet v1; predicted
LPAR2 (Lysophosphatidic acid receptor 2): listed by NicheNet v1; predicted
LPAR3 (Lysophosphatidic acid receptor 3): listed by NicheNet v1; predicted
LPAR4 (Lysophosphatidic acid receptor 4): listed by NicheNet v1; predicted
LPAR5 (Lysophosphatidic acid receptor 5): listed by NicheNet v1; predicted
LPAR6 (Lysophosphatidic acid receptor 6): listed by NicheNet v1; predicted
LTB4R (Leukotriene B4 receptor 1): listed by NicheNet v1; predicted
LTB4R2 (Leukotriene B4 receptor 2): listed by NicheNet v1; predicted
MCHR1 (Melanin-concentrating hormone receptor 1): listed by NicheNet v1; predicted
NMBR (Neuromedin-B receptor): listed by NicheNet v1; predicted
NMUR1 (Neuromedin-U receptor 1): listed by NicheNet v1; predicted
NMUR2 (Neuromedin-U receptor 2): listed by NicheNet v1; predicted
NPSR1 (Neuropeptide S receptor): listed by NicheNet v1; predicted
NTSR1 (Neurotensin receptor type 1): listed by NicheNet v1; predicted
NTSR2 (Neurotensin receptor type 2): listed by NicheNet v1; predicted
OPN4 (Melanopsin): listed by NicheNet v1; predicted
OXTR (Oxytocin receptor): listed by NicheNet v1; predicted
P2RY1 (P2Y purinoceptor 1): listed by NicheNet v1; predicted
P2RY10 (Putative P2Y purinoceptor 10): listed by NicheNet v1; predicted
P2RY2 (P2Y purinoceptor 2): listed by NicheNet v1; predicted
P2RY6 (P2Y purinoceptor 6): listed by NicheNet v1; predicted
PROKR1 (Prokineticin receptor 1): listed by NicheNet v1; predicted
PROKR2 (Prokineticin receptor 2): listed by NicheNet v1; predicted
PTAFR (Platelet-activating factor receptor): listed by NicheNet v1; predicted
PTGER1 (Prostaglandin E2 receptor EP1 subtype): listed by NicheNet v1; predicted
PTGFR (Prostaglandin F2-alpha receptor): listed by NicheNet v1; predicted
QRFPR (Pyroglutamylated RF-amide peptide receptor): listed by NicheNet v1; predicted
TACR1 (Substance-P receptor): listed by NicheNet v1; predicted
TACR2 (Substance-K receptor): listed by NicheNet v1; predicted
TACR3 (Neuromedin-K receptor): listed by NicheNet v1; predicted
TBXA2R (Thromboxane A2 receptor): listed by NicheNet v1; predicted
TRHR (Thyrotropin-releasing hormone receptor): listed by NicheNet v1; predicted
UTS2R (Urotensin-2 receptor): listed by NicheNet v1; predicted
XCR1 (Chemokine XC receptor 1): listed by NicheNet v1; predicted

Ligand: NPFF
Protein name: Pro-FMRFamide-related neuropeptide FF